Fatty acid biosynthesis in Acaryochloris marina (strain MBIC 11017)

Class: Lipid metabolism

Member: Acyl carrier protein, gene acpP (AM1_5523), UniProt B0CE03
  Location: Cytoplasm
  Function: Carrier of the growing fatty acid chain in fatty acid biosynthesis.
  Evidence for the pathway: by sequence model
Member: Beta-ketoacyl-[acyl-carrier-protein] synthase III, gene fabH (AM1_0653), UniProt B0CE67, EC 2.3.1.180
  malonyl-[ACP] + acetyl-CoA + H(+) = 3-oxobutanoyl-[ACP] + CO2 + CoA [RHEA:12080]
  Location: Cytoplasm
  Evidence for the pathway: by sequence model
